ZDB-PUB-190131-3 orc1 Drer
GO-CAM causal activity model. Organism: Danio rerio.

Activities:
1. activity of orc1 [PMID 30696958]
   is causally upstream of or within cilium assembly [PMID 30696958]
2. activity of orc4 [PMID 30696958]
   is causally upstream of or within cilium assembly [PMID 30696958]
3. activity of orc6 [PMID 30696958]
   is causally upstream of or within cilium assembly [PMID 30696958]

Gene products: orc1, orc4, orc6